# SiaR regulon

Organism: Haemophilus ducreyi 35000HP
Source: RegPrecise 3
Regulator type: Transcription factor
Regulation mode: repressor (activator)
Size: 6 genes in 2 operons
Method: comparative genomics reconstruction; positions are relative to the first gene's start codon

Regulated operons:
- nanE-nanA-nagB-nagA. Site: ACAGAAAATTCACTTCTTT at -125 (score 4.3). Genes: nanE (HD1852): N-acetylmannosamine-6-phosphate 2-epimerase (EC 5.1.3.9); nanA (HD1850): N-acetylneuraminate lyase (EC 4.1.3.3); nagB (HD1847): Glucosamine-6-phosphate deaminase (EC 3.5.99.6); nagA (HD1845): N-acetylglucosamine-6-phosphate deacetylase (EC 3.5.1.25).
- yhcH-siaR. Site: ATTGGAGTAGGTTTTCATT at -86 (score 4.4). Genes: yhcH (HD1379): Uncharacterized protein yhcH; siaR (HD1380): Sialic acid utilization regulator, RpiR family.

Biological process: Sialic acid utilization
Effector: Glucosamine-6-phosphate
Regulator family: RpiR
Regulator locus tag: HD1380
Regulog: SiaR - Pasteurellales
